Curated chemical-gene interactions, Comparative Toxicogenomics Database
Organism: Homo sapiens

Effects on cell and tissue processes:
- [sodium arsenite affects lipid metabolic process] which results in decreased abundance of the compound, in Hep G2 Cells (PMID 38734222)

Compound: 1-oleoyl-2-myristoyl-sn-glycero-3-phosphocholine (MeSH C533737)
